Genetic Analysis of the Capsular Biosynthetic Locus from All 90 Pneumococcal Serotypes
Genetic Analysis of the Capsular Biosynthetic Locus from All 90 Pneumococcal Serotypes. Stephen D Bentley, et al. PLoS Genet. 2006 Mar;2(3):e31. PMC1391919, Figure 1

Pictured is a hypothetical model for capsule biosynthesis in S. pneumoniae based on a mixture of experimental evidence and speculation. For a recent review, see Yother [].(1) Non-housekeeping nucleotide sugar biosynthesis.(2) The initial transferase (WchA in this case) links the initial sugar as a sugar phosphate (Glc-P) to a membrane-associated lipid carrier (widely assumed to be undecaprenyl phosphate).(3) Glycosyl transferases sequentially link further sugars to generate repeat unit.(4) Wzx flippase transports the repeat unit across the cytoplasmic membrane.(5) Wzy polymerase links individual repeat units to form lipid-linked CPS.(6) Wzd/Wze complex translocates mature CPS to the cell surface and may be responsible for the attachment to peptidoglycan. The complex of WchA, Wzy, Wzx, Wzd, and Wze shown in the membrane is based on that in of Whitfield and Paiment [] for the related Escherichia coli Type 1 capsule.

Candidate Homo sapiens genes, from OCR of the figure and alias matching: UXS1
